Curated chemical-gene interactions, Comparative Toxicogenomics Database
Organism: Oryctolagus cuniculus

The compound results in increased activity of protein:
- HMOX1 (PMID 2910857)

Compound: bromobenzene (MeSH C032036)
